Organism: Pseudomonas aeruginosa PAO1
Source: PAMDB

## Proteins
Glutamine synthetase (glnA, PA5119); Glutamylpolyamine synthetase (pauA6, PA5522); Glutamylpolyamine synthetase homologue (pauA7, PA5508); Glutamylpolyamine synthetase pauA2 (spuB, PA0298); Glutamylpolyamine synthetase pauA1 (spuI, PA0296); Glutamylpolyamine synthetase (pauA4, PA2040)

## Metabolites
Hydrogen ion; ADP; ATP; Ammonium; phosphate; L-glutamate; L-Glutamine

Pathway: L-glutamine biosynthesis I (GLNSYN-PWY)